EC 6.5.1.2: DNA ligase (NAD(+)) (part 2 of 2)

Reaction catalysed:
- NAD(+) + (deoxyribonucleotide)n-3'-hydroxyl + 5'-phospho-(deoxyribonucleotide)m = (deoxyribonucleotide)n+m + AMP + beta-nicotinamide D-nucleotide
Other names: DNA joinase; DNA repair enzyme; polydeoxyribonucleotide synthase (NAD(+)); polydeoxyribonucleotide synthase (NAD+); polynucleotide ligase (NAD(+)); polynucleotide ligase (NAD+)
Comments:
- The enzyme, typically found in bacteria, catalyzes the ligation of DNA strands with 3'-hydroxyl and 5'-phosphate termini, forming a phosphodiester and sealing certain types of single-strand breaks in duplex DNA.
- Catalysis occurs by a three-step mechanism, starting with the activation of the enzyme by NAD(+), forming a phosphoramide bond between adenylate and a lysine residue.
- The adenylate group is then transferred to the 5'-phosphate terminus of the substrate, forming the capped structure 5'-(5'-diphosphoadenosine)-[DNA].
- Finally, the enzyme catalyzes a nucleophilic attack of the 3'-OH terminus on the capped terminus, which results in formation of the phosphodiester bond and release of the adenylate.
- RNA can also act as substrate, to some extent. cf. EC 6.5.1.1, EC 6.5.1.6 and EC 6.5.1.7.
Class: Ligases (EC 6.-.-.-) > Forming phosphoric ester bonds (EC 6.5.-.-) > Forming phosphoric ester bonds (EC 6.5.1.-)
Cofactors recorded on its proteins: Mg(2+) (804), Mn(2+) (801)

- Leuconostoc mesenteroides subsp. mesenteroides (strain ATCC 8293 / DSM 20343 / BCRC 11652 / CCM 1803 / JCM 6124 / NCDO 523 / NBRC 100496 / NCIMB 8023 / NCTC 12954 / NRRL B-1118 / 37Y): ligA (Q03YP0)
- Levilactobacillus brevis (strain ATCC 367 / BCRC 12310 / CIP 105137 / JCM 1170 / LMG 11437 / NCIMB 947 / NCTC 947) (Lactobacillus brevis): ligA (Q03Q13)
- Ligilactobacillus salivarius (strain UCC118) (Lactobacillus salivarius): ligA (Q1WSH6)
- Limosilactobacillus fermentum (strain NBRC 3956 / LMG 18251) (Lactobacillus fermentum): ligA (B2GDS9)
- Limosilactobacillus reuteri (strain DSM 20016) (Lactobacillus reuteri): ligA (A5VLG6)
- Limosilactobacillus reuteri subsp. reuteri (strain JCM 1112) (Lactobacillus reuteri): ligA (B2G8T9)
- Listeria innocua serovar 6a (strain ATCC BAA-680 / CLIP 11262): ligA (Q92AQ0)
- Listeria monocytogenes serotype 4a (strain HCC23): ligA (B8DFG5)
- Listeria monocytogenes serotype 4b (strain CLIP80459): ligA (C1KW57)
- Listeria monocytogenes serotype 4b (strain F2365): ligA (Q71YR0)
- Listeria monocytogenes serovar 1/2a (strain ATCC BAA-679 / EGD-e): ligA (Q8Y6D0)
- Listeria welshimeri serovar 6b (strain ATCC 35897 / DSM 20650 / CCUG 15529 / CIP 8149 / NCTC 11857 / SLCC 5334 / V8): ligA (A0AJL1)
- Lysinibacillus sphaericus (strain C3-41): ligA (B1HTW6)
- Macrococcoides caseolyticum (strain JCSC5402) (Macrococcus caseolyticus): ligA (B9E830)
- Magnetococcus marinus (strain ATCC BAA-1437 / JCM 17883 / MC-1): ligA (A0LDY1)
- Malacoplasma penetrans (strain HF-2) (Mycoplasma penetrans): ligA (Q8EWL9)
- Mannheimia succiniciproducens (strain KCTC 0769BP / MBEL55E): ligA (Q65RN7)
- Maricaulis maris (strain MCS10) (Caulobacter maris): ligA (Q0AMX9)
- Marinobacter nauticus (strain ATCC 700491 / DSM 11845 / VT8) (Marinobacter aquaeolei): ligA (A1TZT9)
- Marinomonas sp. (strain MWYL1): ligA (A6W0S9)
- Mesomycoplasma hyopneumoniae (strain 232) (Mycoplasma hyopneumoniae): ligA (Q601T8)
- Mesomycoplasma hyopneumoniae (strain 7448) (Mycoplasma hyopneumoniae): ligA (Q4A899)
- Mesomycoplasma hyopneumoniae (strain J / ATCC 25934 / NCTC 10110) (Mycoplasma hyopneumoniae): ligA (Q4AA72)
- Mesoplasma florum (strain ATCC 33453 / NBRC 100688 / NCTC 11704 / L1) (Acholeplasma florum): ligA (Q6F1V7)
- Mesorhizobium japonicum (strain LMG 29417 / CECT 9101 / MAFF 303099) (Mesorhizobium loti (strain MAFF 303099)): ligA (Q98KC4)
- Metamycoplasma arthritidis (strain 158L3-1) (Mycoplasma arthritidis): ligA (B3PMJ0)
- Methylacidiphilum infernorum (isolate V4) (Methylokorus infernorum (strain V4)): ligA (B3DWU2)
- Methylibium petroleiphilum (strain ATCC BAA-1232 / LMG 22953 / PM1): ligA (A2SGT2)
- Methylobacillus flagellatus (strain ATCC 51484 / DSM 6875 / VKM B-1610 / KT): ligA (Q1H1G6)
- Methylobacterium nodulans (strain LMG 21967 / CNCM I-2342 / ORS 2060): ligA (B8ICE5)
- Methylobacterium radiotolerans (strain ATCC 27329 / DSM 1819 / JCM 2831 / NBRC 15690 / NCIMB 10815 / 0-1): ligA (B1M575)
- Methylobacterium sp. (strain 4-46): ligA (B0UQ51)
- Methylocella silvestris (strain DSM 15510 / CIP 108128 / LMG 27833 / NCIMB 13906 / BL2): ligA (B8ETN6)
- Methylococcus capsulatus (strain ATCC 33009 / NCIMB 11132 / Bath): ligA (Q604U8)
- Methylorubrum extorquens (strain CM4 / NCIMB 13688) (Methylobacterium extorquens): ligA (B7KU78)
- Methylorubrum extorquens (strain PA1) (Methylobacterium extorquens): ligA (A9VWA4)
- Methylorubrum populi (strain ATCC BAA-705 / NCIMB 13946 / BJ001) (Methylobacterium populi): ligA (B1Z9P1)
- Microcystis aeruginosa (strain NIES-843 / IAM M-2473): ligA (B0JTW2)
- Moorella thermoacetica (strain ATCC 39073 / JCM 9320): ligA (Q2RGY0)
- Mycobacterium avium (strain 104): ligA (A0QJE3)
- Mycobacterium bovis (strain ATCC BAA-935 / AF2122/97): ligA (P63974)
- Mycobacterium bovis (strain BCG / Pasteur 1173P2): ligA (A1KN09)
- Mycobacterium bovis (strain BCG / Tokyo 172 / ATCC 35737 / TMC 1019): ligA (C1AGD0)
- Mycobacterium leprae (strain Br4923): ligA (B8ZS27)
- Mycobacterium leprae (strain TN): ligA (O33102)
- Mycobacterium marinum (strain ATCC BAA-535 / M): ligA (B2HIF0)
- Mycobacterium sp. (strain JLS): ligA (A3PXM2)
- Mycobacterium sp. (strain KMS): ligA (A1UE68)
- Mycobacterium sp. (strain MCS): ligA (Q1BAU4)
- Mycobacterium tuberculosis (strain ATCC 25177 / H37Ra): ligA (A5U726)
- Mycobacterium tuberculosis (strain ATCC 25618 / H37Rv): ligA (P9WNV1)
- Mycobacterium tuberculosis (strain CDC 1551 / Oshkosh): ligA (P9WNV0)
- Mycobacterium ulcerans (strain Agy99): ligA (A0PPW9)
- Mycobacteroides abscessus (strain ATCC 19977 / DSM 44196 / CCUG 20993 / CIP 104536 / JCM 13569 / NCTC 13031 / TMC 1543 / L948) (Mycobacterium abscessus): ligA (B1MDV2)
- Mycolicibacterium gilvum (strain PYR-GCK) (Mycobacterium gilvum (strain PYR-GCK)): ligA (A4TDZ8)
- Mycolicibacterium smegmatis (strain ATCC 700084 / mc(2)155) (Mycobacterium smegmatis): ligA (A0QUW7)
- Mycolicibacterium vanbaalenii (strain DSM 7251 / JCM 13017 / BCRC 16820 / KCTC 9966 / NRRL B-24157 / PYR-1) (Mycobacterium vanbaalenii): ligA (A1T6X7)
- Mycoplasma capricolum subsp. capricolum (strain California kid / ATCC 27343 / NCTC 10154): ligA (Q2SRE1)
- Mycoplasma mobile (strain ATCC 43663 / 163K / NCTC 11711) (Mesomycoplasma mobile): ligA (Q6KI95)
- Mycoplasma mycoides subsp. mycoides SC (strain CCUG 32753 / NCTC 10114 / PG1): ligA (Q6MSK8)
- Mycoplasmoides gallisepticum (strain R(low / passage 15 / clone 2)) (Mycoplasma gallisepticum): ligA (Q7NAF8)
- Mycoplasmoides genitalium (strain ATCC 33530 / DSM 19775 / NCTC 10195 / G37) (Mycoplasma genitalium): ligA (P47496)
- Mycoplasmoides pneumoniae (strain ATCC 29342 / M129 / Subtype 1) (Mycoplasma pneumoniae): ligA (P78021)
- Mycoplasmopsis agalactiae (strain NCTC 10123 / CIP 59.7 / PG2) (Mycoplasma agalactiae): ligA (A5IY71)
- Mycoplasmopsis pulmonis (strain UAB CTIP) (Mycoplasma pulmonis): ligA (Q98QH2)
- Mycoplasmopsis synoviae (strain 53) (Mycoplasma synoviae): ligA (Q4A5J6)
- Myxococcus xanthus (strain DK1622): ligA (Q1D0P7)
- Natranaerobius thermophilus (strain ATCC BAA-1301 / DSM 18059 / JW/NM-WN-LF): ligA (B2A5W5)
- Natronomonas pharaonis (strain ATCC 35678 / DSM 2160 / CIP 103997 / JCM 8858 / NBRC 14720 / NCIMB 2260 / Gabara) (Halobacterium pharaonis): ligA (Q3ITK1)
- Nautilia profundicola (strain ATCC BAA-1463 / DSM 18972 / AmH): ligA (B9L8R4)
- Neisseria gonorrhoeae (strain ATCC 700825 / FA 1090): ligA (Q5F9Z9)
- Neisseria gonorrhoeae (strain NCCP11945): ligA (B4RJQ9)
- Neisseria meningitidis serogroup A / serotype 4A (strain DSM 15465 / Z2491): ligA (A1IQR7)
- Neisseria meningitidis serogroup B (strain ATCC BAA-335 / MC58): ligA (Q9K0E3)
- Neisseria meningitidis serogroup C (strain 053442): ligA (A9M2U7)
- Neisseria meningitidis serogroup C / serotype 2a (strain ATCC 700532 / DSM 15464 / FAM18): ligA (A1KSS7)
- Nitratidesulfovibrio vulgaris (strain ATCC 29579 / DSM 644 / CCUG 34227 / NCIMB 8303 / VKM B-1760 / Hildenborough) (Desulfovibrio vulgaris): ligA (Q72BM7)
- Nitratidesulfovibrio vulgaris (strain DP4) (Desulfovibrio vulgaris): ligA1 (A1VC99), ligA2 (A1VDM7)
- Nitratidesulfovibrio vulgaris (strain DSM 19637 / Miyazaki F) (Desulfovibrio vulgaris): ligA (B8DJT6)
- Nitratiruptor sp. (strain SB155-2): ligA (A6Q433)
- Nitrobacter hamburgensis (strain DSM 10229 / NCIMB 13809 / X14): ligA (Q1QNT2)
- Nitrobacter winogradskyi (strain ATCC 25391 / DSM 10237 / CIP 104748 / NCIMB 11846 / Nb-255): ligA (Q3STR7)
- Nitrosococcus oceani (strain ATCC 19707 / BCRC 17464 / JCM 30415 / NCIMB 11848 / C-107): ligA (Q3JAI1)
- Nitrosomonas europaea (strain ATCC 19718 / CIP 103999 / KCTC 2705 / NBRC 14298): ligA (Q82TW6)
- Nitrosomonas eutropha (strain DSM 101675 / C91 / Nm57): ligA (Q0AHH6)
- Nitrosospira multiformis (strain ATCC 25196 / NCIMB 11849 / C 71): ligA (Q2YBB7)
- Nocardia farcinica (strain IFM 10152): ligA1 (Q5YVN7), ligA2 (Q5YRS7)
- Nocardioides sp. (strain ATCC BAA-499 / JS614): ligA (A1SMA5)
- Nostoc punctiforme (strain ATCC 29133 / PCC 73102): ligA (B2J3P0)
- Nostoc sp. (strain PCC 7120 / SAG 25.82 / UTEX 2576): ligA (Q8YW98)
- Novosphingobium aromaticivorans (strain ATCC 700278 / DSM 12444 / CCUG 56034 / CIP 105152 / NBRC 16084 / F199): ligA (Q2G7J5)
- Oceanobacillus iheyensis (strain DSM 14371 / CIP 107618 / JCM 11309 / KCTC 3954 / HTE831): ligA (Q8CXK6)
- Oenococcus oeni (strain ATCC BAA-331 / PSU-1): ligA (Q04GN6)
- Oleidesulfovibrio alaskensis (strain ATCC BAA-1058 / DSM 17464 / G20) (Desulfovibrio alaskensis): ligA (Q30ZK6)
- Onion yellows phytoplasma (strain OY-M): ligA (Q6YQD6)
- Opitutus terrae (strain DSM 11246 / JCM 15787 / PB90-1): ligA1 (B1ZWH2), ligA2 (B1ZMR3)
- Orientia tsutsugamushi (strain Boryong) (Rickettsia tsutsugamushi): ligA (A5CEY0)
- Orientia tsutsugamushi (strain Ikeda) (Rickettsia tsutsugamushi): ligA (B3CVK1)
- Paenarthrobacter aurescens (strain TC1): ligA (A1R4P6)
- Parabacteroides distasonis (strain ATCC 8503 / DSM 20701 / CIP 104284 / JCM 5825 / NCTC 11152): ligA (A6LA55)
- Paraburkholderia phymatum (strain DSM 17167 / CIP 108236 / LMG 21445 / STM815) (Burkholderia phymatum): ligA (B2JID1)
- Paraburkholderia phytofirmans (strain DSM 17436 / LMG 22146 / PsJN) (Burkholderia phytofirmans): ligA (B2T5K0)
- Paraburkholderia xenovorans (strain LB400): ligA (Q13XB0)
- Paracidovorax citrulli (strain AAC00-1) (Acidovorax citrulli): ligA (A1TR21)
- Paracoccus denitrificans (strain Pd 1222): ligA (A1B9F5)
- Parafrankia sp. (strain EAN1pec): ligA (A8L538)
- Paramagnetospirillum magneticum (strain ATCC 700264 / AMB-1) (Magnetospirillum magneticum): ligA (Q2W0G3)
- Parasynechococcus marenigrum (strain WH8102): ligA (Q7U3P1)
- Parvibaculum lavamentivorans (strain DS-1 / DSM 13023 / NCIMB 13966): ligA (A7HVV8)
- Pasteurella multocida (strain Pm70): ligA (Q9CKA9)
- Pectobacterium atrosepticum (strain SCRI 1043 / ATCC BAA-672) (Erwinia carotovora subsp. atroseptica): ligA (Q6D165), ligB (Q6DB58)
- Pectobacterium carotovorum subsp. carotovorum (strain PC1): ligB (C6DJC3)
- Pediococcus pentosaceus (strain ATCC 25745 / CCUG 21536 / LMG 10740 / 183-1w): ligA (Q03DT9)
- Pelagibacter ubique (strain HTCC1062): ligA (Q4FPL3)
- Pelobacter propionicus (strain DSM 2379 / NBRC 103807 / OttBd1): ligA (A1ATJ6)
- Pelodictyon phaeoclathratiforme (strain DSM 5477 / BU-1): ligA (B4SCX5)
- Pelotomaculum thermopropionicum (strain DSM 13744 / JCM 10971 / SI): ligA (A5CZ68)
- Persephonella marina (strain DSM 14350 / EX-H1): ligA (C0QSF6)
- Petrotoga mobilis (strain DSM 10674 / SJ95): ligA (A9BJX5)
- Phenylobacterium zucineum (strain HLK1): ligA (B4RFE9)
- Phocaeicola vulgatus (strain ATCC 8482 / DSM 1447 / JCM 5826 / CCUG 4940 / NBRC 14291 / NCTC 11154) (Bacteroides vulgatus): ligA (A6L5G8)
- Photobacterium profundum (strain SS9): ligA (Q6LTU5)
- Photorhabdus laumondii subsp. laumondii (strain DSM 15139 / CIP 105565 / TT01) (Photorhabdus luminescens subsp. laumondii): ligA (Q7MBH2), ligB (Q7N9N4)
- Phytoplasma australiense: ligA (B1VAY1)
- Phytoplasma mali (strain AT): ligA (B3QZS5)
- Picosynechococcus sp. (strain ATCC 27264 / PCC 7002 / PR-6) (Agmenellum quadruplicatum): ligA (B1XLV0)
- Polaromonas naphthalenivorans (strain CJ2): ligA (A1VN98)
- Polaromonas sp. (strain JS666 / ATCC BAA-500): ligA (Q12AD4)
- Polynucleobacter asymbioticus (strain DSM 18221 / CIP 109841 / QLW-P1DMWA-1) (Polynucleobacter necessarius subsp. asymbioticus): ligA (A4SYV5)
- Polynucleobacter necessarius subsp. necessarius (strain STIR1): ligA (B1XTU0)
- Porphyromonas gingivalis (strain ATCC 33277 / DSM 20709 / CIP 103683 / JCM 12257 / NCTC 11834 / 2561): ligA (B2RKL2)
- Porphyromonas gingivalis (strain ATCC BAA-308 / W83): ligA (Q7MV47)
- Prochlorococcus marinus (strain MIT 9211): ligA (A9BDC5)
- Prochlorococcus marinus (strain MIT 9303): ligA (A2CDS6)
- Prochlorococcus marinus (strain MIT 9313): ligA (Q7V3Z9)
- Prochlorococcus marinus (strain NATL1A): ligA (A2C5E6)
- Prochlorococcus marinus (strain NATL2A): ligA (Q46IA9)
- Prochlorococcus marinus (strain SARG / CCMP1375 / SS120): ligA (Q7V9J2)
- Prosthecochloris aestuarii (strain DSM 271 / SK 413): ligA (B4S4Y6)
- Proteus mirabilis (strain HI4320): ligA (B4EZR2)
- Protochlamydia amoebophila (strain UWE25): ligA (Q6MAB5)
- Pseudarthrobacter chlorophenolicus (strain ATCC 700700 / DSM 12829 / CIP 107037 / JCM 12360 / KCTC 9906 / NCIMB 13794 / A6) (Arthrobacter chlorophenolicus): ligA1 (B8HFJ3), ligA2 (B8HIQ9)
- Pseudoalteromonas atlantica (strain T6c / ATCC BAA-1087): ligA (Q15UZ1)
- Pseudoalteromonas translucida (strain TAC 125): ligA (Q3IKB8)
- Pseudomonas aeruginosa (strain ATCC 15692 / DSM 22644 / CIP 104116 / JCM 14847 / LMG 12228 / 1C / PRS 101 / PAO1): ligA (Q9I3I4)
- Pseudomonas aeruginosa (strain LESB58): ligA (B7UVJ3)
- Pseudomonas aeruginosa (strain UCBPP-PA14): ligA (Q02K12)
- Pseudomonas entomophila (strain DSM 28517 / CCUG 61470 / CECT 7985 / L48): ligA (Q1ICK0), ligB (Q1I3X5)
- Pseudomonas fluorescens (strain ATCC BAA-477 / NRRL B-23932 / Pf-5): ligA (Q4KFH1), ligB (Q4K4I6)
- Pseudomonas fluorescens (strain Pf0-1): ligA (Q3KFB2), ligB (Q3K5E7)
- Pseudomonas fluorescens (strain SBW25): ligA (C3JXX6), ligB (C3K3F7)
- Pseudomonas paraeruginosa (strain DSM 24068 / PA7) (Pseudomonas aeruginosa (strain PA7)): ligA (A6V7X3)
- Pseudomonas putida (strain ATCC 47054 / DSM 6125 / CFBP 8728 / NCIMB 11950 / KT2440): ligA (Q88F25), ligB (Q88D59)
- Pseudomonas putida (strain ATCC 700007 / DSM 6899 / JCM 31910 / BCRC 17059 / LMG 24140 / F1): ligA (A5W0U0), ligB (A5WA01)
- Pseudomonas putida (strain GB-1): ligA (B0KPX3), ligB (B0KLZ2)
- Pseudomonas putida (strain W619): ligA (B1JC06), ligB (B1J2Z7)
- Pseudomonas savastanoi pv. phaseolicola (strain 1448A / Race 6) (Pseudomonas syringae pv. phaseolicola (strain 1448A / Race 6)): ligA (Q48KR2)
- Pseudomonas syringae pv. syringae (strain B728a): ligA (Q4ZVF6), ligB (Q4ZLZ9)
- Pseudomonas syringae pv. tomato (strain ATCC BAA-871 / DC3000): ligA (Q87YY6), ligB (Q88AK8)
- Pseudothermotoga lettingae (strain ATCC BAA-301 / DSM 14385 / NBRC 107922 / TMO) (Thermotoga lettingae): ligA (A8F541)
- Psychrobacter arcticus (strain DSM 17307 / VKM B-2377 / 273-4): ligA (Q4FUW9)
- Psychrobacter cryohalolentis (strain ATCC BAA-1226 / DSM 17306 / VKM B-2378 / K5): ligA (Q1QDW8)
- Psychrobacter sp. (strain PRwf-1): ligA (A5WCN7)
- Psychromonas ingrahamii (strain DSM 17664 / CCUG 51855 / 37): ligA (A1SX61)
- Ralstonia nicotianae (strain ATCC BAA-1114 / GMI1000) (Ralstonia solanacearum): ligA (Q8XZJ7)
- Ralstonia pickettii (strain 12J): ligA (B2UB00)
- Renibacterium salmoninarum (strain ATCC 33209 / DSM 20767 / JCM 11484 / NBRC 15589 / NCIMB 2235): ligA (A9WTZ3)
- Rhizobium etli (strain ATCC 51251 / DSM 11541 / JCM 21823 / NBRC 15573 / CFN 42): ligA (Q2K6D3)
- Rhizobium etli (strain CIAT 652): ligA (B3PTU7)
- Rhizobium johnstonii (strain DSM 114642 / LMG 32736 / 3841) (Rhizobium leguminosarum bv. viciae): ligA (Q1ME47)
- Rhizobium leguminosarum bv. trifolii (strain WSM2304): ligA (B5ZWH9)
- Rhizobium meliloti (strain 1021) (Ensifer meliloti) (Sinorhizobium meliloti): ligA (Q92NM8)
- Rhizobium rhizogenes (strain K84 / ATCC BAA-868) (Agrobacterium radiobacter): ligA (B9JH39)
- Rhizorhabdus wittichii (strain DSM 6014 / CCUG 31198 / JCM 15750 / NBRC 105917 / EY 4224 / RW1) (Sphingomonas wittichii): ligA (A5VFJ8)
- Rhodococcus erythropolis (strain PR4 / NBRC 100887): ligA (C0ZXK3)
- Rhodococcus jostii (strain RHA1): ligA (Q0S2J2)
- Rhodococcus opacus (strain B4): ligA (C1B1S4)
- Rhodopirellula baltica (strain DSM 10527 / NCIMB 13988 / SH1): ligA (Q7UKD1)
- Rhodopseudomonas palustris (strain ATCC BAA-98 / CGA009): ligA (Q6N423)
- Rhodopseudomonas palustris (strain BisA53): ligA (Q07PR9)
- Rhodopseudomonas palustris (strain BisB18): ligA (Q211V0)
- Rhodopseudomonas palustris (strain BisB5): ligA (Q133Y4)
- Rhodopseudomonas palustris (strain HaA2): ligA (Q2IYJ4)
- Rhodopseudomonas palustris (strain TIE-1): ligA (B3QFL8)
- Rhodospirillum centenum (strain ATCC 51521 / SW): ligA (B6IRF1)
- Rhodospirillum rubrum (strain ATCC 11170 / ATH 1.1.1 / DSM 467 / LMG 4362 / NCIMB 8255 / S1): ligA (Q2RVV5)
- Rhodothermus marinus (Rhodothermus obamensis): ligA (P49421)
- Rickettsia africae (strain ESF-5): ligA (C3PLJ2)
- Rickettsia akari (strain Hartford): ligA (A8GPM9)
- Rickettsia bellii (strain OSU 85-389): ligA (A8GXT8)
- Rickettsia bellii (strain RML369-C): ligA (Q1RK40)
- Rickettsia canadensis (strain McKiel): ligA (A8EZT5)
- Rickettsia conorii (strain ATCC VR-613 / Malish 7): ligA (Q92GM7)
- Rickettsia felis (strain ATCC VR-1525 / URRWXCal2) (Rickettsia azadi): ligA (Q4UN15)
- Rickettsia massiliae (strain Mtu5): ligA (A8F2K5)
- Rickettsia peacockii (strain Rustic): ligA (C4K0T1)
- Rickettsia prowazekii (strain Madrid E): ligA (Q9ZCK9)
- Rickettsia rickettsii (strain Iowa): ligA (B0BUZ1)
- Rickettsia rickettsii (strain Sheila Smith): ligA (A8GTF2)
- Rickettsia typhi (strain ATCC VR-144 / Wilmington): ligA (Q68W27)
- Rippkaea orientalis (strain PCC 8801 / RF-1) (Cyanothece sp. (strain PCC 8801)): ligA (B7K0A2)
- Roseiflexus castenholzii (strain DSM 13941 / HLO8): ligA (A7NHP6)
- Roseiflexus sp. (strain RS-1): ligA (A5V1U3)
- Roseobacter denitrificans (strain ATCC 33942 / OCh 114) (Erythrobacter sp. (strain OCh 114)) (Roseobacter denitrificans): ligA (Q166E0)
- Rubrobacter xylanophilus (strain DSM 9941 / JCM 11954 / NBRC 16129 / PRD-1): ligA (Q1AZ75)
- Ruegeria pomeroyi (strain ATCC 700808 / DSM 15171 / DSS-3) (Silicibacter pomeroyi): ligA (Q5LST6)
- Ruegeria sp. (strain TM1040) (Silicibacter sp.): ligA (Q1GGT5)
- Ruminiclostridium cellulolyticum (strain ATCC 35319 / DSM 5812 / JCM 6584 / H10) (Clostridium cellulolyticum): ligA (B8I3I1)
- Ruthia magnifica subsp. Calyptogena magnifica: ligA (A1AVV5)
- Saccharophagus degradans (strain 2-40 / ATCC 43961 / DSM 17024): ligA (Q21JI8)
- Saccharopolyspora erythraea (strain ATCC 11635 / DSM 40517 / JCM 4748 / NBRC 13426 / NCIMB 8594 / NRRL 2338): ligA (A4FMS5)
- Salinibacter ruber (strain DSM 13855 / M31): ligA (Q2S459)
- Salinispora arenicola (strain CNS-205): ligA (A8M5E3)
- Salinispora tropica (strain ATCC BAA-916 / DSM 44818 / JCM 13857 / NBRC 105044 / CNB-440): ligA (A4X487)
- Salmonella agona (strain SL483): ligA (B5F0F5), ligB (B5EXF2)
- Salmonella arizonae (strain ATCC BAA-731 / CDC346-86 / RSK2980): ligA (A9MIG0), ligB (A9MKM6)
- Salmonella choleraesuis (strain SC-B67): ligA (Q57LT1), ligB (Q57I94)
- Salmonella dublin (strain CT_02021853): ligA (B5FQB9), ligB (B5FM71)
- Salmonella enteritidis PT4 (strain P125109): ligA (B5R3V4), ligB (B5R5H2)
- Salmonella gallinarum (strain 287/91 / NCTC 13346): ligA (B5RCP9), ligB (B5RG75)
- Salmonella heidelberg (strain SL476): ligA (B4TCF6), ligB (B4T9Z1)
- Salmonella newport (strain SL254): ligA (B4SZU5), ligB (B4SXE9)
- Salmonella paratyphi A (strain AKU_12601): ligA (B5BB72), ligB (B5BI22)
- Salmonella paratyphi A (strain ATCC 9150 / SARB42): ligA (Q5PNE2), ligB (Q5PC41)
- Salmonella paratyphi B (strain ATCC BAA-1250 / SPB7): ligA (A9N362), ligB (A9MVP4)
- Salmonella paratyphi C (strain RKS4594): ligA (C0PZB4), ligB (C0Q1X9)
- Salmonella schwarzengrund (strain CVM19633): ligA (B4TQF8), ligB (B4TZZ8)
- Salmonella typhi: ligA (Q8Z4W4)
- Salmonella typhimurium (strain LT2 / SGSC1412 / ATCC 700720): ligA (Q8ZN89), ligB (Q8ZL42)
- Serratia proteamaculans (strain 568): ligA (A8GHF2)
- Shewanella amazonensis (strain ATCC BAA-1098 / SB2B): ligA (A1S5R7)
- Shewanella baltica (strain OS155 / ATCC BAA-1091): ligA (A3D5Y2)
- Shewanella baltica (strain OS185): ligA (A6WPS5)
- Shewanella baltica (strain OS195): ligA (A9L5Z1)
- Shewanella baltica (strain OS223): ligA (B8EEK5)
- Shewanella denitrificans (strain OS217 / ATCC BAA-1090 / DSM 15013): ligA (Q12L82)
- Shewanella frigidimarina (strain NCIMB 400): ligA (Q080K9)
- Shewanella halifaxensis (strain HAW-EB4): ligA (B0TKB2)
- Shewanella loihica (strain ATCC BAA-1088 / PV-4): ligA (A3QFJ5)
- Shewanella oneidensis (strain ATCC 700550 / JCM 31522 / CIP 106686 / LMG 19005 / NCIMB 14063 / MR-1): ligA (Q8ED70)
- Shewanella pealeana (strain ATCC 700345 / ANG-SQ1): ligA (A8H376)
- Shewanella piezotolerans (strain WP3 / JCM 13877): ligA (B8CN91)
- Shewanella putrefaciens (strain CN-32 / ATCC BAA-453): ligA (A4Y802)
- Shewanella sediminis (strain HAW-EB3): ligA (A8FU26)
- Shewanella sp. (strain ANA-3): ligA (A0KVI4)
- Shewanella sp. (strain MR-4): ligA (Q0HK31)
- Shewanella sp. (strain MR-7): ligA (Q0HWD2)
- Shewanella sp. (strain W3-18-1): ligA (A1RII7)
- Shewanella woodyi (strain ATCC 51908 / MS32): ligA (B1KJT5)
- Shigella boydii serotype 4 (strain Sb227): ligA (Q31Y68)
- Shigella dysenteriae serotype 1 (strain Sd197): ligA (Q32DE2)
- Shigella flexneri: ligA (Q83K81), ligB (Q83PM9)
- Shigella flexneri serotype 5b (strain 8401): ligA (Q0T298), ligB (Q0SYH4)
- Shigella sonnei (strain Ss046): ligA (Q3YZD1), ligB (Q3YW09)
- Shouchella clausii (strain KSM-K16) (Alkalihalobacillus clausii): ligA (Q5WJ30)
- Sinorhizobium fredii (strain NBRC 101917 / NGR234): ligA (C3MEL9)
- Sinorhizobium medicae (strain WSM419) (Ensifer medicae): ligA (A6UB73)
- Sodalis glossinidius (strain morsitans): ligA (Q2NSC2)
- Solibacter usitatus (strain Ellin6076): ligA (Q01NV7)
- Sorangium cellulosum (strain So ce56) (Polyangium cellulosum (strain So ce56)): ligA (A9F3W3)
- Sphingopyxis alaskensis (strain DSM 13593 / LMG 18877 / RB2256) (Sphingomonas alaskensis): ligA (Q1GVQ2)
- Spiroplasma citri: ligA (Q14L37)
- Staphylococcus aureus: ligA (Q9AIU7)
- Staphylococcus aureus (strain COL): ligA (Q5HEL8)
- Staphylococcus aureus (strain JH1): ligA (A6U309)
- Staphylococcus aureus (strain JH9): ligA (A5IU71)
- Staphylococcus aureus (strain MRSA252): ligA (Q6GFF3)
- Staphylococcus aureus (strain MSSA476): ligA (Q6G829)
- Staphylococcus aureus (strain MW2): ligA (Q7A0H1)
- Staphylococcus aureus (strain Mu3 / ATCC 700698): ligA (A7X432)
- Staphylococcus aureus (strain Mu50 / ATCC 700699): ligA (Q99SY3)
- Staphylococcus aureus (strain N315): ligA (Q7A4Q5)
- Staphylococcus aureus (strain NCTC 8325 / PS 47): ligA (Q2G1Y0)
- Staphylococcus aureus (strain Newman): ligA (A6QID2)
- Staphylococcus aureus (strain USA300 / TCH1516): ligA (A8Z2R8)
- Staphylococcus aureus (strain USA300): ligA (Q2FFJ1)
- Staphylococcus aureus (strain bovine RF122 / ET3-1): ligA (Q2YU70)
- Staphylococcus carnosus (strain TM300): ligA (B9DMU3)
- Staphylococcus epidermidis (strain ATCC 12228 / FDA PCI 1200): ligA (Q8CRU0)
- Staphylococcus epidermidis (strain ATCC 35984 / DSM 28319 / BCRC 17069 / CCUG 31568 / BM 3577 / RP62A): ligA (Q5HN30)
- Staphylococcus haemolyticus (strain JCSC1435): ligA (Q4L7L9)
- Staphylococcus saprophyticus subsp. saprophyticus (strain ATCC 15305 / DSM 20229 / NCIMB 8711 / NCTC 7292 / S-41): ligA (Q49YU8)
- Stenotrophomonas maltophilia (strain K279a): ligA (B2FKJ1)
- Stenotrophomonas maltophilia (strain R551-3): ligA (B4SP88)
- Streptococcus agalactiae serotype III (strain NEM316): ligA (Q8E5W1)
- Streptococcus agalactiae serotype Ia (strain ATCC 27591 / A909 / CDC SS700): ligA (Q3K1K8)
- Streptococcus agalactiae serotype V (strain ATCC BAA-611 / 2603 V/R): ligA (Q8E084)
- Streptococcus equi subsp. equi (strain 4047): ligA (C0M6L2)
- Streptococcus equi subsp. zooepidemicus (strain MGCS10565): ligA (B4U2C7)
- Streptococcus gordonii (strain Challis / ATCC 35105 / BCRC 15272 / CH1 / DL1 / V288): ligA (A8AY10)
- Streptococcus mutans serotype c (strain ATCC 700610 / UA159): ligA (Q8DT49)
- Streptococcus pneumoniae (strain 70585): ligA (C1C7B1)
- Streptococcus pneumoniae (strain ATCC 700669 / Spain 23F-1): ligA (B8ZPV9)
- Streptococcus pneumoniae (strain ATCC BAA-255 / R6): ligA (Q8DPS9)
- Streptococcus pneumoniae (strain CGSP14): ligA (B2IPZ1)
- Streptococcus pneumoniae (strain Hungary19A-6): ligA (B1IBQ3)
- Streptococcus pneumoniae (strain JJA): ligA (C1CEA4)
- Streptococcus pneumoniae (strain P1031): ligA (C1CKI0)
- Streptococcus pneumoniae (strain Taiwan19F-14): ligA (C1CRL7)
- Streptococcus pneumoniae serotype 19F (strain G54): ligA (B5E4M9)
- Streptococcus pneumoniae serotype 2 (strain D39 / NCTC 7466): ligA (Q04KH2)
- Streptococcus pneumoniae serotype 4 (strain ATCC BAA-334 / TIGR4): ligA (Q97QT2)
- Streptococcus pyogenes serotype M1: ligA (Q9A0J5)
- Streptococcus pyogenes serotype M12 (strain MGAS2096): ligA (Q1JCM1)
- Streptococcus pyogenes serotype M12 (strain MGAS9429): ligA (Q1JMJ7)
- Streptococcus pyogenes serotype M18 (strain MGAS8232): ligA (Q8P1L1)
- Streptococcus pyogenes serotype M2 (strain MGAS10270): ligA (Q1JHP3)
- Streptococcus pyogenes serotype M28 (strain MGAS6180): ligA (Q48UE1)
- Streptococcus pyogenes serotype M3 (strain ATCC BAA-595 / MGAS315): ligA (P0DA72)
- Streptococcus pyogenes serotype M3 (strain SSI-1): ligA (P0DA73)
- Streptococcus pyogenes serotype M4 (strain MGAS10750): ligA (Q1J7G9)
- Streptococcus pyogenes serotype M49 (strain NZ131): ligA (B5XKP3)
- Streptococcus pyogenes serotype M5 (strain Manfredo): ligA (A2RFD0)
- Streptococcus pyogenes serotype M6 (strain ATCC BAA-946 / MGAS10394): ligA (Q5XCY8)
- Streptococcus sanguinis (strain SK36): ligA (A3CNX3)
- Streptococcus suis (strain 05ZYH33): ligA (A4VVK7)
- Streptococcus suis (strain 98HAH33): ligA (A4W1W6)
- Streptococcus thermophilus (strain ATCC BAA-250 / LMG 18311): ligA (Q5M382)
- Streptococcus thermophilus (strain ATCC BAA-491 / LMD-9): ligA (Q03JF6)
- Streptococcus thermophilus (strain CNRZ 1066): ligA (Q5LYL9)
- Streptococcus uberis (strain ATCC BAA-854 / 0140J): ligA (B9DRS2)
- Streptomyces avermitilis (strain ATCC 31267 / DSM 46492 / JCM 5070 / NBRC 14893 / NCIMB 12804 / NRRL 8165 / MA-4680): ligA (Q82JK7)
- Streptomyces coelicolor (strain ATCC BAA-471 / A3(2) / M145): ligA1 (Q9Z585), ligA2 (Q93IZ8)
- Streptomyces griseus subsp. griseus (strain JCM 4626 / CBS 651.72 / NBRC 13350 / KCC S-0626 / ISP 5235): ligA1 (B1VUC2), ligA2 (B1VZW1)
- Stutzerimonas stutzeri (strain A1501) (Pseudomonas stutzeri): ligA (A4VKN0), ligB (A4VRF3)
- Sulfurihydrogenibium azorense (strain DSM 15241 / OCM 825 / Az-Fu1): ligA (C1DW63)
- Sulfurihydrogenibium sp. (strain YO3AOP1): ligA (B2V5U1)
- Sulfurimonas denitrificans (strain ATCC 33889 / DSM 1251) (Thiomicrospira denitrificans (strain ATCC 33889 / DSM 1251)): ligA (Q30QV9)
- Sulfurovum sp. (strain NBC37-1): ligA (A6Q7G2)
- Symbiobacterium thermophilum (strain DSM 24528 / JCM 14929 / IAM 14863 / T): ligA (Q67KI8)
- Synechococcus elongatus (strain ATCC 33912 / PCC 7942 / FACHB-805) (Anacystis nidulans R2): ligA (Q31RL0)
- Synechococcus sp. (strain ATCC 27144 / PCC 6301 / SAUG 1402/1) (Anacystis nidulans): ligA (Q5N2P4)
- Synechococcus sp. (strain CC9311): ligA (Q0I6C8)
- Synechococcus sp. (strain CC9605): ligA (Q3AGK2)
- Synechococcus sp. (strain CC9902): ligA (Q3AUH7)
- Synechococcus sp. (strain JA-2-3B'a(2-13)) (Cyanobacteria bacterium Yellowstone B-Prime): ligA (Q2JLU3)
- Synechococcus sp. (strain JA-3-3Ab) (Cyanobacteria bacterium Yellowstone A-Prime): ligA (Q2JW63)
- Synechococcus sp. (strain RCC307): ligA (A5GWQ3)
- Synechococcus sp. (strain WH7803): ligA (A5GPI9)
- Synechocystis sp. (strain ATCC 27184 / PCC 6803 / Kazusa): ligA (P72588)
- Syntrophobacter fumaroxidans (strain DSM 10017 / MPOB): ligA (A0LI67)
- Syntrophomonas wolfei subsp. wolfei (strain DSM 2245B / Goettingen): ligA (Q0AZZ5)
- Syntrophotalea carbinolica (strain DSM 2380 / NBRC 103641 / GraBd1) (Pelobacter carbinolicus): ligA (Q3A2F5)
- Syntrophus aciditrophicus (strain SB): ligA (Q2LTN8)
- Thermoanaerobacter pseudethanolicus (strain ATCC 33223 / 39E) (Clostridium thermohydrosulfuricum): ligA (B0KBN6)
- Thermoanaerobacter sp. (strain X514): ligA (B0K3S1)
- Thermobifida fusca (strain YX): ligA (Q47SC6)
- Thermodesulfovibrio yellowstonii (strain ATCC 51303 / DSM 11347 / YP87): ligA (B5YIF8)
- Thermomicrobium roseum (strain ATCC 27502 / DSM 5159 / P-2): ligA (B9KXM2)
- Thermosipho africanus (strain TCF52B): ligA (B7IDX6)
- Thermosipho melanesiensis (strain DSM 12029 / CIP 104789 / BI429): ligA (A6LN55)
- Thermosynechococcus vestitus (strain NIES-2133 / IAM M-273 / BP-1): ligA (Q8DKK2)
- Thermotoga maritima (strain ATCC 43589 / DSM 3109 / JCM 10099 / NBRC 100826 / MSB8): ligA (Q9WXV5)
- Thermotoga neapolitana (strain ATCC 49049 / DSM 4359 / NBRC 107923 / NS-E): ligA (B9K734)
- Thermotoga petrophila (strain ATCC BAA-488 / DSM 13995 / JCM 10881 / RKU-1): ligA (A5IKX0)
- Thermotoga sp. (strain RQ2): ligA (B1LA51)
- Thermus filiformis: ligA (Q9ZHI0)
- Thermus scotoductus: ligA (P49422)
- Thermus sp. (strain AK16D): ligA (Q9ZFY8)
- Thermus thermophilus (strain ATCC 27634 / DSM 579 / HB8): ligA (P26996)
- Thermus thermophilus (strain ATCC BAA-163 / DSM 7039 / HB27): ligA (Q72JN8)
- Thioalkalivibrio sulfidiphilus (strain HL-EbGR7): ligA (B8GTL0)
- Thiobacillus denitrificans (strain ATCC 25259 / T1): ligA (Q3SL40)
- Treponema denticola (strain ATCC 35405 / DSM 14222 / CIP 103919 / JCM 8153 / KCTC 15104): ligA (Q73MH0)
- Treponema pallidum (strain DSM 117211 / Nichols): ligA (O83642)
- Treponema pallidum subsp. pallidum (strain SS14): ligA (B2S3M4)
- Trichlorobacter lovleyi (strain ATCC BAA-1151 / DSM 17278 / SZ) (Geobacter lovleyi): ligA (B3E8F8)
- Trichodesmium erythraeum (strain IMS101): ligA (Q112N5)
- Trichormus variabilis (strain ATCC 29413 / PCC 7937) (Anabaena variabilis): ligA (Q3MGE7)
- Tropheryma whipplei (strain TW08/27) (Whipple's bacillus): ligA (Q83HX4)
- Tropheryma whipplei (strain Twist) (Whipple's bacillus): ligA (Q83G99)
- Ureaplasma parvum serovar 3 (strain ATCC 27815 / 27 / NCTC 11736): ligA (B1AIB0)
- Ureaplasma parvum serovar 3 (strain ATCC 700970): ligA (Q9PR23)
- Ureaplasma urealyticum serovar 10 (strain ATCC 33699 / Western): ligA (B5ZAV3)
- Verminephrobacter eiseniae (strain EF01-2): ligA (A1WRA7)
- Vesicomyosocius okutanii subsp. Calyptogena okutanii (strain HA): ligA (A5CXB8)
- Vibrio atlanticus (strain LGP32) (Vibrio splendidus (strain Mel32)): ligA (B7VIK3)
- Vibrio campbellii (strain ATCC BAA-1116): ligA (A7MT54)
- Vibrio cholerae serotype O1 (strain ATCC 39315 / El Tor Inaba N16961): ligA (Q9KTD1)
- Vibrio cholerae serotype O1 (strain ATCC 39541 / Classical Ogawa 395 / O395): ligA (A5F2W3)
- Vibrio cholerae serotype O1 (strain M66-2): ligA (C3LTL9)
- Vibrio parahaemolyticus serotype O3:K6 (strain RIMD 2210633): ligA (Q87RJ4)
- Vibrio vulnificus (strain CMCP6): ligA (Q8DFK5)
- Vibrio vulnificus (strain YJ016): ligA (Q7MMT5)
- Wigglesworthia glossinidia brevipalpis: ligA (Q8D2B9)
- Wolbachia pipientis subsp. Culex pipiens (strain wPip): ligA (B3CPS1)
- Wolbachia pipientis wMel: ligA (Q73H01)
- Wolbachia sp. subsp. Brugia malayi (strain TRS): ligA (Q5GS88)
- Wolbachia sp. subsp. Drosophila simulans (strain wRi): ligA (C0R399)
- Wolinella succinogenes (strain ATCC 29543 / DSM 1740 / CCUG 13145 / JCM 31913 / LMG 7466 / NCTC 11488 / FDC 602W) (Vibrio succinogenes): ligA (Q7M8A0)
- Xanthobacter versatilis: ligA (A7IG64)
- Xanthomonas campestris pv. campestris (strain 8004): ligA (Q4UTB0)
- Xanthomonas campestris pv. campestris (strain ATCC 33913 / DSM 3586 / NCPPB 528 / LMG 568 / P 25): ligA (Q8PAB5)
- Xanthomonas campestris pv. campestris (strain B100): ligA (B0RUY2)
- Xanthomonas citri pv. citri (strain 306): ligA (Q8PM07)
- Xanthomonas euvesicatoria pv. vesicatoria (strain 85-10) (Xanthomonas campestris pv. vesicatoria): ligA (Q3BV14)
- Xanthomonas oryzae pv. oryzae (strain KACC10331 / KXO85): ligA (Q5H057)
- Xanthomonas oryzae pv. oryzae (strain MAFF 311018): ligA (Q2P334)
- Xylella fastidiosa (strain 9a5c): ligA (Q9PAG2)
- Xylella fastidiosa (strain M12): ligA (B0U5G7)
- Xylella fastidiosa (strain M23): ligA (B2I9S4)
- Xylella fastidiosa (strain Temecula1 / ATCC 700964): ligA (Q87A88)
- Yersinia enterocolitica serotype O:8 / biotype 1B (strain NCTC 13174 / 8081): ligA (A1JLA4), ligB (A1JHV9)
- Yersinia pestis: ligA (Q7CJF3), ligB (Q7CLB2)
- Yersinia pestis (strain Pestoides F): ligA (A4TMG4), ligB (A4TSE5)
- Yersinia pestis bv. Antiqua (strain Angola): ligA (A9QZH0), ligB (A9R666)
- Yersinia pestis bv. Antiqua (strain Antiqua): ligA (Q1C5X9), ligB (Q1C259)
- Yersinia pestis bv. Antiqua (strain Nepal516): ligA (Q1CJV7), ligB (Q1CCZ4)
- Yersinia pseudotuberculosis serotype I (strain IP32953): ligA (Q668M6), ligB (Q66GE4)
- Yersinia pseudotuberculosis serotype IB (strain PB1/+): ligA (B2K917), ligB (B2JYM4)
- Yersinia pseudotuberculosis serotype O:1b (strain IP 31758): ligA (A7FGC2), ligB (A7FCR5)
- Yersinia pseudotuberculosis serotype O:3 (strain YPIII): ligA (B1JFZ0), ligB (B1JQZ3)
- Zymomonas mobilis subsp. mobilis (strain ATCC 31821 / ZM4 / CP4): ligA (P28719)
